MNXR183133: reaction in the MetaNetX namespace

Reaction: (4dGlc)1(GlcNAc)1 = beta-D-GlcpNAc-(1->4)-beta-D-GlcpA
Not balanced or not checked.
Compounds:
- (4dGlc)1(GlcNAc)1 (MNXM172500; seedM:cpd21692)
- beta-D-GlcpNAc-(1->4)-beta-D-GlcpA (MNXM731994; chebi:150712), C14H23NO12, charge 0, SMILES CC(=O)N[C@H]1[C@H](O[C@H]2[C@H](O)[C@@H](O)[C@H](O)O[C@@H]2C(=O)O)O[C@H](CO)[C@@H](O)[C@@H]1O

The same reaction in each source database:
- ModelSEED rxn39669: Hyaluronate = (4dGlc)1(GlcNAc)1
